A drug

## Properties
  Formula: C13H9Br2NO2
  Exact mass: 368.9
  Mol weight: 371.0241

## Efficacy
  Disinfectant

Name of this drug: Dibromsalan (USAN)
KEGG drug D03780

## Cross-references
  CAS: 87-12-7
  PubChem: 17397869
  LigandBox: D03780
  NIKKAJI: J4.272B
